Boll (MGI:MGI:1922638)
Organism: Mus musculus
Type: Gene Ontology causal activity model

Annotated activities:
- Boll acts causally upstream of or within meiotic cell cycle [sequence orthology: GO_REF:0000008]
Other statements:
- Boll (located in cytoplasm) [sequence orthology: GO_REF:0000008]